Data on one enzyme class from the literature (BRENDA)

Natural substrates and products:
- CoA + 2-amino-4-ketopentanoate <=> acetyl-CoA + D-alanine (catalyzes a step in the ornithine fermentation pathway); Clostridium subterminale, Clostridium subterminale SB4 [Jeng 1974]
- CoA + 2-amino-4-oxopentanoate + CoA -> acetyl-CoA + D-alanine (catalyzes a step in the ornithine fermentation pathway); Acetoanaerobium sticklandii [Jeng 1974]
- CoA + 2-amino-4-oxopentanoate <=> acetyl-CoA + D-alanine (catalyzes a step in the ornithine fermentation pathway); Acetoanaerobium sticklandii [Fonknechten 2009]

Substrates and products:
- CoA + 2-amino-4-oxopentanoate -> acetyl-CoA + D-alanine; Acetoanaerobium sticklandii, Clostridium subterminale, Clostridium subterminale SB4 [Jeng 1974]
- CoA + 2-amino-4-oxopentanoate <=> acetyl-CoA + D-alanine (strict substrate specificity. No activity with other proteogenic amino acid nor with propional-CoA, crotonyl-CoA, succinyl-CoA, butyryl-CoA or malonyl-CoA. In the reverse reaction formation of CoA-SH is observed only in the presence of D-alanine as substrate and not in that of the L-isomer); Acetoanaerobium sticklandii [Fonknechten 2009]

Cofactors:
- pyridoxal 5'-phosphate (Km: 0.00025 mM. Strictly pyridoxal 5'-phosphate-dependent enzyme. The enzyme is completely inactivated by dialysis against 100 mM cysteine and can be reactivated by addition of pyridoxal 5'-phosphate. Other pyridoxal phosphate analogs and alpha-keto acids cannot replace pyridoxal 5'-phosphate); Acetoanaerobium sticklandii [Jeng 1974]
- pyridoxal 5'-phosphate (strictly pyridoxal 5'-phosphate-dependent enzyme); Acetoanaerobium sticklandii [Fonknechten 2009]

Inhibitors (-):
- the enzyme is completely inactivated by dialysis against 100 mM cysteine and can be reactivated by addition of pyridoxal 5'-phosphate; Acetoanaerobium sticklandii [Jeng 1974]
- N-ethylmaleimide; Acetoanaerobium sticklandii [Jeng 1974]
- PCMB; Acetoanaerobium sticklandii [Jeng 1974]
- pyridoxal; Acetoanaerobium sticklandii [Jeng 1974]
- pyridoxamine 5'-phosphate; Acetoanaerobium sticklandii [Jeng 1974]

KM:
- 0.00025 mM for CoA (pH 8.0, 26°C); Acetoanaerobium sticklandii [Jeng 1974]
- 0.018 mM for CoA (pH 8.0, in presence of 0.04 mM pyridoxal 5'-phosphate); Acetoanaerobium sticklandii [Fonknechten 2009]
- 0.035 mM for 2-Amino-4-oxopentanoate (pH 8.0, in presence of 0.04 mM pyridoxal 5'-phosphate); Acetoanaerobium sticklandii [Fonknechten 2009]

kcat:
- 3.4 s-1 for 2-Amino-4-oxopentanoate (pH 8.0, in presence of 0.04 mM pyridoxal 5'-phosphate); Acetoanaerobium sticklandii [Fonknechten 2009]
- 3.5 s-1 for CoA (pH 8.0, in presence of 0.04 mM pyridoxal 5'-phosphate); Acetoanaerobium sticklandii [Fonknechten 2009]

kcat/KM:
- 190 mM-1 s-1 for CoA (pH 8.0, in presence of 0.04 mM pyridoxal 5'-phosphate); Acetoanaerobium sticklandii [Fonknechten 2009]
- 97 mM-1 s-1 for 2-Amino-4-oxopentanoate (pH 8.0, in presence of 0.04 mM pyridoxal 5'-phosphate); Acetoanaerobium sticklandii [Fonknechten 2009]

Function:
- metabolism (catalyzes a step in the ornithine fermentation pathway); Acetoanaerobium sticklandii [Fonknechten 2009]

Subunits:
- heterotetramer (2 * 50000 + 2 * 14000, SDS-PAGE); Acetoanaerobium sticklandii [Fonknechten 2009]
- tetramer (2 * 13930 + 2 * 51450, calculated from sequence); Acetoanaerobium sticklandii [Fonknechten 2009]

Molecular weight:
- 136000 Da (gel filtration); Acetoanaerobium sticklandii [Fonknechten 2009]
- 13930 Da (2 * 13930 + 2 * 51450, calculated from sequence); Acetoanaerobium sticklandii [Fonknechten 2009]
- 14000 Da (2 * 50000 + 2 * 14000, SDS-PAGE); Acetoanaerobium sticklandii [Fonknechten 2009]
- 50000 Da (2 * 50000 + 2 * 14000, SDS-PAGE); Acetoanaerobium sticklandii [Fonknechten 2009]
- 51450 Da (2 * 13930 + 2 * 51450, calculated from sequence); Acetoanaerobium sticklandii [Fonknechten 2009]

Thermal stability:
- 24 °C (thiolase activity in crude extract remains constant for at least 2 days); Acetoanaerobium sticklandii [Jeng 1974]

Storage:
- -20°C, thiolase activity in crude extract remains constant for at least 10 days; Acetoanaerobium sticklandii [Jeng 1974]

Cloning:
- expression as a His-tagged protein; Acetoanaerobium sticklandii [Fonknechten 2009]

Purification:
- partial; Acetoanaerobium sticklandii [Jeng 1974]

Enzyme: EC 2.3.1.263: 2-amino-4-oxopentanoate thiolase.
Synonyms: 2-amino-4-ketopentanoate thiolase, AKP thiolase, AKP-thiolase, AKPT
BRENDA pathways: ornithine metabolism
MetaCyc pathways: L-arginine degradation XIV (oxidative Stickland reaction)
Protein:
- Acetoanaerobium sticklandii [Jeng 1974]
- specific 2-amino-4-ketopentanoate thiolase activity is about 10% of the activity in extracts of Clostridium sticklandii; Clostridium subterminale, Clostridium subterminale SB4 [Jeng 1974]
- ortB (C1FW07), ortA (C1FW06) (C1FW07: beta subunit, C1FW06: alpha subunit. No significant homology with any known enzyme family); Acetoanaerobium sticklandii [Fonknechten 2009]
Names used:
- AKP thiolase; Acetoanaerobium sticklandii [Fonknechten 2009]
- AKP-thiolase; Acetoanaerobium sticklandii, Clostridium subterminale [Jeng 1974]
- AKPT; Acetoanaerobium sticklandii [Fonknechten 2009]

References:
[Jeng 1974] Jeng, I.M.; Somack, R.; Barker, H.A. Ornithine degradation in Clostridium sticklandii: pyridoxal phosphate and coenzyme A dependent thiolytic cleavage of 2-amino-4-ketopentanoate to alanine and acetyl-CoA (1974), Biochemistry, 13, 2989-2903.
[Fonknechten 2009] Fonknechten, N.; Perret, A.; Perchat, N.; Tricot, S.; Lechaplais, C.; Vallenet, D.; Vergne, C.; Zaparucha, A.; Le Paslier, D.; Weissenbach, J.; Salanoubat, M. A conserved gene cluster rules anaerobic oxidative degradation of L-ornithine (2009), J. Bacteriol., 191, 3162-3167.